1-O-methyl-(9Z,12Z)-octadecadienoate (cpd40250) in ModelSEED biochemistry

formula C19H34O2, charge 0; SMILES CCCCC/C=C\C/C=C\CCCCCCCC(=O)OC; InChIKey WTTJVINHCBCLGX-NQLNTKRDSA-N

Synonyms: Methyl 9-cis,12-cis-octadecadienoate; linoleic acid methyl ester; methyl (9Z,12Z)-octadeca-9,12-dienoate

ChEBI 69080

Consumed in:
- O2 + 1-O-methyl-(9Z,12Z)-octadecadienoate => 1-O-methyl-(13S)-hydroperoxy-(9Z,11E)-octadecadienoate (rxn51438)
- O2 + 1-O-methyl-(9Z,12Z)-octadecadienoate => 1-O-methyl-(9R)-hydroperoxy-(10E,12Z)-octadecadienoate (rxn55141)